Left side:
- estrone 3-sulfate [estrone 3-sulfate(1−)]: CHEBI:60050; formula C18H21O5S, charge -1; SMILES C[C@]12CC[C@@H]3c4ccc(OS(=O)(=O)[O-])cc4CC[C@H]3[C@@H]1CCC2=O
- H2O [water]: CHEBI:15377; formula H2O, charge 0; SMILES O
Right side:
- estrone: CHEBI:17263; formula C18H22O2, charge 0; SMILES C[C@]12CC[C@@H]3c4ccc(O)cc4CC[C@H]3[C@@H]1CCC2=O
- sulfate: CHEBI:16189; formula O4S, charge -2; SMILES O=S(=O)([O-])[O-]
- H(+) [hydron]: CHEBI:15378; formula H, charge 1; SMILES [H+]
Reaction SMILES (left to right): [H][C@@]12CCC3=C(C=CC(OS(=O)(=O)[O-])=C3)[C@@]1([H])CC[C@]1(C)C(=O)CC[C@@]21[H].[H]O[H]>>[H][C@@]12CCC3=C(C=CC(O)=C3)[C@@]1([H])CC[C@]1(C)C(=O)CC[C@@]21[H].O=S(=O)([O-])[O-].[H+]
Status: approved, chemically balanced.

Enzymes curated in Swiss-Prot (3 proteins, 3 organisms):
- Homo sapiens (Human): STS, Steryl-sulfatase (P08842; experimental; PMID:9252398)
- Mus musculus (Mouse): Sts, Steryl-sulfatase (P50427; by similarity)
- Rattus norvegicus (Rat): Sts, Steryl-sulfatase (P15589; by similarity)

Literature: PMID:22426324, PMID:9252398

These participants make up RHEA:31055: estrone 3-sulfate + H2O = estrone + sulfate + H(+)
Cross-references: MetaCyc RXN-14263; KEGG R03980
